CCDC116 (coiled-coil domain containing 116)
Signalling relations curated in SPIKE. Organism: Homo sapiens.

Interacts with: MDFI (Y2H) [PMID 17145710]; KRTAP4-12 (Y2H) [PMID 17145710]